MNXR167461: reaction in the MetaNetX namespace

Reaction: (9Z,12Z,15Z)-octadecatrienoate (MNXM1108303) + H(+) (MNXM1) + 2,3-di-(9Z,12Z,15Z)-octadecatrienoyl-sn-glycerol (MNXM49674) = 1,2,3-tri-(9Z,12Z,15Z)-octadecatrienoylglycerol (MNXM85981) + H2O (WATER)
Mass and charge balanced.

The same reaction in each source database:
- Rhea 38415: 1,2,3-tri-(9Z,12Z,15Z)-octadecatrienoylglycerol + H2O = 2,3-di-(9Z,12Z,15Z)-octadecatrienoyl-sn-glycerol + (9Z,12Z,15Z)-octadecatrienoate + H(+)
